A compound (part 2 of 4)

Reactions
  3-Hydroxy-2-methylpyridine-5-carboxylate + Oxygen + this compound + H+ <=> 2-(Acetamidomethylene)succinate + NAD+ (R03385, EC 1.14.13.242)
  CDP-4-dehydro-3,6-dideoxy-D-glucose + NAD+ + H2O <=> CDP-4-dehydro-6-deoxy-D-glucose + this compound + H+ (R03391, EC 1.17.1.1)
  GDP-6-deoxy-D-talose + NAD+ <=> GDP-4-dehydro-6-deoxy-D-mannose + this compound + H+ (R03396, EC 1.1.1.135, 1.1.1.187)
  GDP-6-deoxy-D-mannose + NAD+ <=> GDP-4-dehydro-6-deoxy-D-mannose + this compound + H+ (R03397, EC 1.1.1.187, 1.1.1.281)
  Androstenediol + NAD+ <=> Dehydroepiandrosterone + this compound + H+ (R03406, EC 1.1.1.51)
  3-(3,5-Diiodo-4-hydroxyphenyl)lactate + NAD+ <=> 3,5-Diiodo-4-hydroxyphenylpyruvate + this compound + H+ (R03431, EC 1.1.1.37)
  4-Hydroxy-2-quinolinecarboxylic acid + Oxygen + this compound + H+ <=> 7,8-Dihydro-7,8-dihydroxykynurenate + NAD+ (R03439, EC 1.14.99.2)
  1-Acyl-2-oleoyl-sn-glycero-3-phosphocholine + NAD+ <=> 1-Acyl-2-linoleoyl-sn-glycero-3-phosphocholine + this compound + H+ (R03475)
  1-Acyl-2-oleoyl-sn-glycero-3-phosphocholine + Oxygen + this compound + H+ <=> 1-Acyl-2-[(S)-12-hydroxyoleoyl]-sn-glycero-3-phosphocholine + NAD+ + H2O (R03476)
  5-O-Methyl-myo-inositol + NAD+ <=> 2D-5-O-Methyl-2,3,5/4,6-pentahydroxycyclohexanone + this compound + H+ (R03497, EC 1.1.1.143)
  3alpha,7alpha,12alpha-Trihydroxy-5beta-cholestan-26-al + NAD+ + H2O <=> 3alpha,7alpha,12alpha-Trihydroxy-5beta-cholestanoate + this compound + H+ (R03506)
  Benzene + Oxygen + this compound + H+ <=> cis-1,2-Dihydrobenzene-1,2-diol + NAD+ (R03543, EC 1.14.12.3)
  Butanal + this compound + H+ <=> 1-Butanol + NAD+ (R03544, EC 1.1.1.-)
  Toluene + Oxygen + this compound + H+ <=> Toluene-cis-dihydrodiol + NAD+ (R03559, EC 1.14.12.11)
  Toluene + Oxygen + this compound + H+ <=> o-Cresol + NAD+ + H2O (R03560, EC 1.14.13.243)
  D-Apiitol + NAD+ <=> D-Apiose + this compound + H+ (R03577, EC 1.1.1.114)
  Indan-1-ol + NAD+ <=> Indanone + this compound + H+ (R03582, EC 1.1.1.112)
  L-Glycol + NAD+ <=> 2-Hydroxycarbonyl compound + this compound + H+ (R03584, EC 1.1.1.185)
  Morphine + NAD+ <=> Morphinone + this compound + H+ (R03591, EC 1.1.1.218)
  o-Cresol + Oxygen + this compound + H+ <=> 2,3-Dihydroxytoluene + NAD+ + H2O (R03608, EC 1.14.13.243)
  Ephedrine + NAD+ <=> (R)-2-Methylimino-1-phenylpropan-1-ol + this compound + H+ (R03614, EC 1.5.1.18)
  Phthalate + Oxygen + this compound + H+ <=> cis-4,5-Dihydroxycyclohexa-1(6),2-diene-1,2-dicarboxylate + NAD+ (R03630, EC 1.14.12.7)
  Taxifolin + Oxygen + this compound + H+ <=> 2,3-Dihydrogossypetin + NAD+ + H2O (R03637, EC 1.14.13.19)
  Vitamin K + this compound + H+ <=> Reduced Vitamin K + NAD+ (R03643, EC 1.6.5.2)
  (S,S)-Butane-2,3-diol + NAD+ <=> (S)-Acetoin + this compound + H+ (R03707, EC 1.1.1.76)
  3-(2-Hydroxyphenyl)propanoate + NAD+ <=> trans-2-Hydroxycinnamate + this compound + H+ (R03709, EC 1.3.1.11)
  (2S)-2-{[1-(R)-Carboxyethyl]amino}pentanoate + NAD+ + H2O <=> L-Norvaline + Pyruvate + this compound + H+ (R03732, EC 1.5.1.28)
  Threonate + NAD+ <=> 3-Dehydro-L-threonate + this compound + H+ (R03733, EC 1.1.1.129)
  (+)-cis-Sabinol + NAD+ <=> (+)-Sabinone + this compound + H+ (R03745, EC 1.1.1.228)
  (R)-1-Aminopropan-2-ol + NAD+ <=> Aminoacetone + this compound + H+ (R03759, EC 1.1.1.75)
  Asparagusate + this compound + H+ <=> 3-Sulfanyl-2-(sulfanylmethyl)propanoate + NAD+ (R03761, EC 1.8.1.11)
  23,24-Dihydrocucurbitacin B + NAD+ <=> Cucurbitacin B + this compound + H+ (R03763, EC 1.3.1.5)
  5,12-Dihydroxanthommatin + NAD+ <=> Xanthommatin + this compound + H+ (R03787, EC 1.3.1.41)
  (R)-Mandelate + NAD+ <=> alpha-Oxo-benzeneacetic acid + this compound + H+ (R03790, EC 1.1.1.379)
  (S)-Mandelate + NAD+ <=> alpha-Oxo-benzeneacetic acid + this compound + H+ (R03792, EC 1.1.1.-)
  Dihydrolipoylprotein + NAD+ <=> Lipoylprotein + this compound + H+ (R03815, EC 1.8.1.4)
  Phylloquinone + this compound + H+ <=> Phylloquinol + NAD+ (R03816, EC 1.6.5.2)
  dTDP-galactose + H2O + 2 NAD+ <=> dTDP-D-galacturonate + 2 this compound + 2 H+ (R03826, EC 1.1.1.186)
  Corticosterone + NAD+ <=> 11-Dehydrocorticosterone + this compound + H+ (R03847, EC 1.1.1.-)
  Leukotriene B4 + NAD+ <=> 12-Keto-leukotriene B4 + H+ + this compound (R03863, EC 1.3.1.48)
  (S)-Methylmalonate semialdehyde + NAD+ + H2O <=> Methylmalonate + this compound + H+ (R03869, EC 1.2.1.3)
  1,2-Dihydrosantonin + NAD+ <=> alpha-Santonin + this compound + H+ (R03882, EC 1.3.1.47)
  10-Hydroxydecanoic acid + NAD+ <=> 10-Oxodecanoate + this compound + H+ (R03886, EC 1.1.1.66)
  2-Aminomuconate semialdehyde + NAD+ + H2O <=> 2-Aminomuconate + H+ + this compound (R03889, EC 1.2.1.32)
  Protein dithiol + NAD+ <=> Protein disulfide + this compound + H+ (R03913, EC 1.8.1.8)
  L-Rhamnofuranose + NAD+ <=> L-Rhamnono-1,4-lactone + this compound + H+ (R03942, EC 1.1.1.173)
  (-)-Perillyl alcohol + NAD+ <=> Perillyl aldehyde + this compound + H+ (R03945, EC 1.1.1.144)
  Precorrin 2 + NAD+ <=> Sirohydrochlorin + this compound + H+ (R03947, EC 1.3.1.76)
  2-Butyne-1,4-diol + NAD+ <=> 4-Hydroxy-2-butynal + this compound + H+ (R03963, EC 1.1.1.165)
  2-Hydroxybiphenyl + Oxygen + this compound + H+ <=> Biphenyl-2,3-diol + NAD+ + H2O (R03964, EC 1.14.13.44)
  Anthraniloyl-CoA + Oxygen + 2 this compound + 2 H+ <=> 2-Amino-5-oxocyclohex-1-enecarbonyl-CoA + H2O + 2 NAD+ (R03998, EC 1.14.13.40)
  2-Acetamidofluorene + NAD+ + H2O <=> N-Hydroxy-2-acetamidofluorene + this compound + H+ (R04046, EC 1.7.1.12)
  2-Deoxy-D-gluconate + NAD+ <=> 3-Dehydro-2-deoxy-D-gluconate + this compound + H+ (R04049, EC 1.1.1.125)
  Imidazole-4-acetaldehyde + NAD+ + H2O <=> Imidazole-4-acetate + this compound + H+ (R04065, EC 1.2.1.3)
  Imidazole-4-acetate + Oxygen + this compound + H+ <=> 4-Imidazolone-5-acetate + NAD+ + H2O (R04066, EC 1.14.13.5)
  Toluene-cis-dihydrodiol + NAD+ <=> 2,3-Dihydroxytoluene + this compound + H+ (R04088, EC 1.3.1.19)
  cis-1,2-Dihydronaphthalene-1,2-diol + NAD+ <=> Naphthalene-1,2-diol + this compound + H+ (R04115, EC 1.3.1.29)
  Transferrin[Fe(II)]2 + NAD+ + H+ <=> Transferrin[Fe(III)]2 + this compound (R04123, EC 1.16.1.2)
  2,6-Dihydroxypyridine + Oxygen + this compound + H+ <=> 2,3,6-Trihydroxypyridine + NAD+ + H2O (R04130, EC 1.14.13.10)
  Lithocholic acid + NAD+ <=> 3-Oxo-5beta-cholanate + this compound + H+ (R04139, EC 1.1.1.52)
  5-Acetamidopentanoate + this compound + H+ + CO2 <=> 6-Acetamido-2-oxohexanoate + NAD+ + H2O (R04142, EC 1.2.4.-)
  (+)-cis-3,4-Dihydrophenanthrene-3,4-diol + NAD+ <=> Phenanthrene-3,4-diol + this compound + H+ (R04151, EC 1.3.1.49)
  21-Hydroxypregnenolone + NAD+ <=> 11-Deoxycorticosterone + this compound + H+ (R04163, EC 1.1.1.145, 5.3.3.1)
  (S)-3-(Imidazol-5-yl)lactate + NAD+ <=> Imidazol-5-yl-pyruvate + this compound + H+ (R04185, EC 1.1.1.111)
  2,3,4,5-Tetrahydrodipicolinate + NAD+ + H2O <=> (2S,4S)-4-Hydroxy-2,3,4,5-tetrahydrodipicolinate + this compound + H+ (R04198, EC 1.17.1.8)
  (2R,4S)-2,4-Diaminopentanoate + H2O + NAD+ <=> 2-Amino-4-oxopentanoic acid + Ammonia + this compound + H+ (R04200, EC 1.4.1.12, 1.4.1.26)
  (2S,3S)-3-Hydroxy-2-methylbutanoyl-CoA + NAD+ <=> 2-Methylacetoacetyl-CoA + this compound + H+ (R04203, EC 1.1.1.178, 1.1.1.35)
  4-Phospho-D-erythronate + NAD+ <=> 2-Oxo-3-hydroxy-4-phosphobutanoate + this compound + H+ (R04210, EC 1.1.1.290)
  4-Nitroquinoline N-oxide + 2 this compound + 2 H+ <=> 4-Hydroxyaminoquinoline N-oxide + 2 NAD+ + H2O (R04228, EC 1.7.1.9)
  Propane-1,2-diol 1-phosphate + NAD+ <=> Hydroxyacetone phosphate + this compound + H+ (R04236, EC 1.1.1.7)
  Phosphonoacetaldehyde + NAD+ + H2O <=> Phosphonoacetate + this compound + H+ (R04251, EC 1.2.1.-)
  7alpha-Hydroxycholesterol + NAD+ <=> 7alpha-Hydroxycholest-4-en-3-one + this compound + H+ (R04263, EC 1.1.1.181)
  2-Hydroxy-2-hydropyrone-4,6-dicarboxylate + NAD+ <=> 2-Pyrone-4,6-dicarboxylate + this compound + H+ (R04278, EC 1.1.1.312)
  4-Hydroxyphenylethanol + NAD+ <=> 4-Hydroxyphenylacetaldehyde + this compound + H+ (R04304, EC 1.1.1.90)
  trans-4-Hydroxycyclohexanecarboxylate + NAD+ <=> 4-Oxocyclohexanecarboxylate + this compound + H+ (R04307, EC 1.1.1.226)
  Etiocholanolone + NAD+ <=> 5beta-Androstane-3,17-dione + this compound + H+ (R04309, EC 1.1.1.152, 1.1.1.50)
  Androstan-3alpha,17beta-diol + NAD+ <=> Dihydrotestosterone + this compound + H+ (R04330, EC 1.1.1.239, 1.1.1.357)
  Thiomorpholine 3-carboxylate + NAD+ <=> 3,4-Dehydrothiomorpholine-3-carboxylate + this compound + H+ (R04339, EC 1.5.1.25)
  2-Dehydro-3-deoxy-D-xylonate + NAD+ <=> 5-Hydroxy-2,4-dioxopentanoate + this compound (R04375, EC 1.1.1.-)
  (6S,9R)-Vomifoliol + NAD+ <=> Dehydrovomifoliol + this compound + H+ (R04412, EC 1.1.1.221)
  2-Hydroxy-5-carboxymethylmuconate semialdehyde + NAD+ + H2O <=> 5-Carboxymethyl-2-hydroxymuconate + this compound + H+ (R04418, EC 1.1.1.312, 1.2.1.60)
  (2R,3S)-3-Isopropylmalate + NAD+ <=> (2S)-2-Isopropyl-3-oxosuccinate + this compound + H+ (R04426, EC 1.1.1.85)
  Butyryl-[acp] + NAD+ <=> But-2-enoyl-[acyl-carrier protein] + this compound + H+ (R04429, EC 1.3.1.9, 2.3.1.-)
  L-1-Pyrroline-3-hydroxy-5-carboxylate + NAD+ + 2 H2O <=> L-erythro-4-Hydroxyglutamate + this compound + H+ (R04444, EC 1.2.1.88)
  3beta-Hydroxy-4beta-methyl-5alpha-cholest-7-ene-4alpha-carboxylate + NAD+ <=> 4alpha-Methyl-5alpha-cholest-7-en-3-one + CO2 + this compound + H+ (R04483, EC 1.1.1.170)
  3alpha,7alpha-Dihydroxy-5beta-cholestan-26-al + NAD+ + H2O <=> 3alpha,7alpha-Dihydroxy-5beta-cholestanate + this compound + H+ (R04506, EC 1.2.1.3)
  (15S)-15-Hydroxy-5,8,11-cis-13-trans-eicosatetraenoate + NAD+ <=> 15-OxoETE + this compound + H+ (R04517, EC 1.1.1.232)
  3-Hydroxy-2-methylpyridine-4,5-dicarboxylate + this compound + H+ <=> 2-Methyl-3-hydroxy-5-formylpyridine-4-carboxylate + H2O + NAD+ (R04524, EC 1.2.1.100)
  (5Z)-11alpha-Hydroxy-9,15-dioxoprostanoate + NAD+ <=> (5Z,13E)-11alpha-Hydroxy-9,15-dioxoprost-5,13-dienoate + this compound + H+ (R04556, EC 1.3.1.48)
  Stizolobate + this compound + H+ <=> 4-(L-Alanin-3-yl)-2-hydroxy-cis,cis-muconate 6-semialdehyde + NAD+ (R04598, EC 1.13.11.29)
  Stizolobinate + this compound + H+ <=> 5-(L-Alanin-3-yl)-2-hydroxy-cis,cis-muconate 6-semialdehyde + NAD+ (R04600, EC 1.13.11.30)
  16alpha-Hydroxyandrost-4-ene-3,17-dione + H+ + this compound <=> 16alpha-Hydroxydehydroepiandrosterone + NAD+ (R04678, EC 1.1.1.145, 5.3.3.1)
  Estriol + NAD+ <=> 16alpha-Hydroxyestrone + this compound + H+ (R04681, EC 1.1.1.62)
  (2R,5S)-2,5-Diaminohexanoate + H2O + NAD+ <=> 2-Amino-5-oxohexanoate + Ammonia + this compound + H+ (R04687, EC 1.4.1.12)
  Dodecanoyl-[acyl-carrier protein] + NAD+ <=> trans-Dodec-2-enoyl-[acp] + this compound + H+ (R04724, EC 1.3.1.9, 2.3.1.-)
  (S)-3-Hydroxyhexadecanoyl-CoA + NAD+ <=> 3-Oxopalmitoyl-CoA + this compound + H+ (R04737, EC 1.1.1.211, 1.1.1.35)
  (S)-3-Hydroxytetradecanoyl-CoA + NAD+ <=> 3-Oxotetradecanoyl-CoA + this compound (R04739, EC 1.1.1.211, 1.1.1.35)
  (S)-3-Hydroxydodecanoyl-CoA + NAD+ <=> 3-Oxododecanoyl-CoA + this compound + H+ (R04741, EC 1.1.1.211, 1.1.1.35)
  (S)-Hydroxydecanoyl-CoA + NAD+ <=> 3-Oxodecanoyl-CoA + this compound + H+ (R04743, EC 1.1.1.211, 1.1.1.35)
  (S)-3-Hydroxyoctanoyl-CoA + NAD+ <=> 3-Oxooctanoyl-CoA + this compound + H+ (R04745, EC 1.1.1.211, 1.1.1.35)
  (S)-Hydroxyhexanoyl-CoA + NAD+ <=> 3-Oxohexanoyl-CoA + this compound + H+ (R04748, EC 1.1.1.211, 1.1.1.35)
  3alpha,7alpha,26-Trihydroxy-5beta-cholestane + NAD+ <=> 3alpha,7alpha-Dihydroxy-5beta-cholestan-26-al + this compound + H+ (R04805, EC 1.1.1.1)
  (24R,25R)-3alpha,7alpha,24-Trihydroxy-5beta-cholestanoyl-CoA + NAD+ <=> 3alpha,7alpha-Dihydroxy-5beta-24-oxocholestanoyl-CoA + this compound + H+ (R04810, EC 1.1.1.-)
  (24R,25R)-3alpha,7alpha,12alpha,24-Tetrahydroxy-5beta-cholestanoyl-CoA + NAD+ <=> 3alpha,7alpha,12alpha-Trihydroxy-5beta-24-oxocholestanoyl-CoA + this compound + H+ (R04812, EC 1.1.1.-)
  3alpha,7alpha-Dihydroxy-5beta-cholestane + NAD+ <=> 7alpha-Hydroxy-5beta-cholestan-3-one + this compound + H+ (R04818, EC 1.1.1.50)
  3alpha,7alpha,12alpha-Trihydroxy-5beta-cholestane + NAD+ <=> 7alpha,12alpha-Dihydroxy-5beta-cholestan-3-one + this compound + H+ (R04824, EC 1.1.1.50)
  Tetrahydrocortisone + NAD+ <=> 17alpha,21-Dihydroxy-5beta-pregnane-3,11,20-trione + this compound + H+ (R04829, EC 1.1.1.50)
  Cortolone + NAD+ <=> Tetrahydrocortisone + this compound + H+ (R04831, EC 1.1.1.53)
  Urocortisol + NAD+ <=> Dihydrocortisol + this compound + H+ (R04832, EC 1.1.1.50)
  Cortol + NAD+ <=> Urocortisol + this compound + H+ (R04834, EC 1.1.1.53)
  3alpha,11beta,21-Trihydroxy-20-oxo-5beta-pregnan-18-al + NAD+ <=> 11beta,21-Dihydroxy-3,20-oxo-5beta-pregnan-18-al + this compound + H+ (R04835, EC 1.1.1.50)
  Tetrahydrocorticosterone + NAD+ <=> 11beta,21-Dihydroxy-5beta-pregnane-3,20-dione + this compound + H+ (R04837, EC 1.1.1.50)
  3alpha,21-Dihydroxy-5beta-pregnane-11,20-dione + NAD+ <=> 21-Hydroxy-5beta-pregnane-3,11,20-trione + this compound + H+ (R04842, EC 1.1.1.50)
  3alpha,20alpha,21-Trihydroxy-5beta-pregnan-11-one + NAD+ <=> 3alpha,21-Dihydroxy-5beta-pregnane-11,20-dione + this compound + H+ (R04844, EC 1.1.1.53)
  Pregnanolone + NAD+ <=> 5beta-Pregnane-3,20-dione + this compound + H+ (R04845, EC 1.1.1.50)
  Pregnanediol + NAD+ <=> Pregnanolone + this compound + H+ (R04847, EC 1.1.1.53)
  11-Deoxycortisol + H+ + this compound <=> 17alpha,21-Dihydroxypregnenolone + NAD+ (R04849, EC 1.1.1.145, 5.3.3.1)
  Homoisocitrate + NAD+ <=> Oxaloglutarate + this compound + H+ (R04862, EC 1.1.1.286, 1.1.1.87)
  Imidazol-5-yl-pyruvate + this compound + H+ <=> Imidazole lactate + NAD+ (R04876)
  3,4-Dihydroxyphenylethyleneglycol + NAD+ <=> 3,4-Dihydroxymandelaldehyde + this compound + H+ (R04880, EC 1.1.1.1)
  3,4-Dihydroxymandelaldehyde + NAD+ + H2O <=> 3,4-Dihydroxymandelate + this compound + H+ (R04882, EC 1.2.1.5)
  3-Methoxy-4-hydroxyphenylacetaldehyde + NAD+ + H2O <=> Homovanillate + this compound + H+ (R04888, EC 1.2.1.5)
  3-Methoxy-4-hydroxyphenylglycolaldehyde + NAD+ + H2O <=> 3-Methoxy-4-hydroxymandelate + this compound + H+ (R04891, EC 1.2.1.5)
  5-Hydroxyindoleacetaldehyde + NAD+ + H2O <=> 5-Hydroxyindoleacetate + H+ + this compound (R04903, EC 1.2.1.3)
  5-(2'-Formylethyl)-4,6-dihydroxypicolinate + NAD+ + H2O <=> 5-(2'-Carboxyethyl)-4,6-dihydroxypicolinate + this compound + H+ (R04916, EC 1.2.1.-)
  Hexanoyl-[acp] + NAD+ <=> trans-Hex-2-enoyl-[acp] + this compound + H+ (R04955, EC 1.3.1.9, 2.3.1.-)
  Octanoyl-[acp] + NAD+ <=> trans-Oct-2-enoyl-[acp] + this compound + H+ (R04958, EC 1.3.1.9, 2.3.1.-)
  Decanoyl-[acp] + NAD+ <=> trans-Dec-2-enoyl-[acp] + this compound + H+ (R04961, EC 1.3.1.9, 2.3.1.-)
  Tetradecanoyl-[acp] + NAD+ <=> trans-Tetradec-2-enoyl-[acp] + this compound + H+ (R04966, EC 1.3.1.9, 2.3.1.-)
  Hexadecanoyl-[acp] + NAD+ <=> trans-Hexadec-2-enoyl-[acp] + this compound + H+ (R04969, EC 1.3.1.9, 2.3.1.-)
  Methylimidazole acetaldehyde + NAD+ + H2O <=> Methylimidazoleacetic acid + this compound + H+ (R04996, EC 1.2.1.5)
  N-Succinyl-L-glutamate 5-semialdehyde + NAD+ + H2O <=> N-Succinyl-L-glutamate + this compound + H+ (R05049, EC 1.2.1.71)
  N4-Acetylaminobutanal + NAD+ + H2O <=> 4-Acetamidobutanoate + this compound + H+ (R05050, EC 1.2.1.3)
  L-erythro-4-Hydroxyglutamate + this compound + H+ <=> L-4-Hydroxyglutamate semialdehyde + NAD+ + H2O (R05051, EC 1.2.1.88)
  (S)-3-Hydroxyisobutyrate + NAD+ <=> (S)-Methylmalonate semialdehyde + this compound + H+ (R05066, EC 1.1.1.31, 1.1.1.35)
  Isopyridoxal + NAD+ <=> 5-Pyridoxolactone + this compound + H+ (R05084, EC 1.1.1.416)
  3-Butyn-1-al + NAD+ + H2O <=> 3-Butynoate + this compound + H+ (R05119)
  Terephthalate + Oxygen + this compound + H+ <=> (3S,4R)-3,4-Dihydroxycyclohexa-1,5-diene-1,4-dicarboxylate + NAD+ (R05148, EC 1.14.12.15)
  4-Hydroxyquinoline + Oxygen + this compound + H+ <=> Quinoline-3,4-diol + NAD+ + H2O (R05154, EC 1.14.13.62)
  2-Aminobenzenesulfonate + Oxygen + this compound + H+ <=> 3-Sulfocatechol + Ammonia + NAD+ (R05156, EC 1.14.12.14)
  Quinolin-2-ol + Oxygen + this compound + H+ <=> 2,5,6-Trihydroxy-5,6-dihydroquinoline + NAD+ (R05157, EC 1.14.12.16)
  Quinolin-2-ol + Oxygen + this compound + H+ <=> Quinolin-2,8-diol + NAD+ + H2O (R05158, EC 1.14.13.61)
  Precorrin 3A + Oxygen + this compound + H+ <=> Precorrin 3B + NAD+ + H2O (R05217, EC 1.14.13.83)
  p-Cumic alcohol + NAD+ <=> 4-Isopropylbenzaldehyde + this compound + H+ (R05232)
  trans-3-Chloro-2-propene-1-ol + NAD+ <=> trans-3-Chloroallyl aldehyde + this compound + H+ (R05233, EC 1.1.1.1)
  cis-3-Chloro-2-propene-1-ol + NAD+ <=> cis-3-Chloroallyl aldehyde + this compound + H+ (R05234, EC 1.1.1.1)
  4-Isopropylbenzaldehyde + NAD+ + H2O <=> p-Cumate + this compound + H+ (R05235, EC 1.2.1.29)
  cis,cis-4-Hydroxymuconic semialdehyde + NAD+ + H2O <=> 2-Maleylacetate + this compound + H+ (R05236, EC 1.2.1.61)
  cis-2,3-Dihydro-2,3-dihydroxybiphenyl + NAD+ <=> Biphenyl-2,3-diol + this compound + H+ (R05239, EC 1.3.1.56)
  cis-2,3-Dihydroxy-2,3-dihydro-p-cumate + NAD+ <=> 2,3-Dihydroxy-p-cumate + this compound + H+ (R05240, EC 1.3.1.58)
  cis-2,3-Dihydro-2,3-dihydroxy-4'-chlorobiphenyl + NAD+ <=> 2,3-Dihydroxy-4'-chlorobiphenyl + this compound + H+ (R05241, EC 1.3.1.56)
  2,5-Dichloro-2,5-cyclohexadiene-1,4-diol + NAD+ <=> 2,5-Dichlorohydroquinone + this compound + H+ (R05243, EC 1.3.1.-)
  p-Cumate + Oxygen + this compound + H+ <=> cis-2,3-Dihydroxy-2,3-dihydro-p-cumate + NAD+ (R05247, EC 1.14.12.25)
  4-Chlorobiphenyl + Oxygen + this compound + H+ <=> cis-2,3-Dihydro-2,3-dihydroxy-4'-chlorobiphenyl + NAD+ (R05261, EC 1.14.12.18)
  Biphenyl + Oxygen + this compound + H+ <=> cis-2,3-Dihydro-2,3-dihydroxybiphenyl + NAD+ (R05263, EC 1.14.12.18)
  4-Sulfobenzyl alcohol + NAD+ <=> 4-Sulfobenzaldehyde + this compound + H+ (R05271, EC 1.1.1.257)
  4-Sulfobenzaldehyde + NAD+ + H2O <=> 4-Sulfobenzoate + this compound + H+ (R05272, EC 1.2.1.62)
  Vanillate + NAD+ + H2O <=> 4-Hydroxy-3-methoxy-benzaldehyde + Oxygen + this compound + H+ (R05273, EC 1.2.3.9)
  Vanillate + Oxygen + this compound + H+ <=> 3,4-Dihydroxybenzoate + NAD+ + H2O + Formaldehyde (R05274, EC 1.14.13.82)
  cis-4,5-Dihydroxycyclohexa-1(6),2-diene-1,2-dicarboxylate + NAD+ <=> 4,5-Dihydroxyphthalate + this compound + H+ (R05275, EC 1.3.1.64)
  Toluene-4-sulfonate + Oxygen + this compound + H+ <=> 4-Sulfobenzyl alcohol + NAD+ + H2O (R05281, EC 1.14.13.-)
  4-Methylbenzyl alcohol + NAD+ <=> p-Tolualdehyde + this compound + H+ (R05282, EC 1.1.1.90)
  6-Hydroxyhexanoic acid + NAD+ <=> Adipate semialdehyde + this compound + H+ (R05283, EC 1.1.1.258)
  Chloroacetaldehyde + NAD+ + H2O <=> Chloroacetic acid + this compound + H+ (R05286, EC 1.2.1.3)
  Toluate + Oxygen + this compound + H+ <=> cis-1,2-Dihydroxy-4-methylcyclohexa-3,5-diene-1-carboxylate + NAD+ (R05290, EC 1.14.12.-)
  cis-1,2-Dihydroxy-4-methylcyclohexa-3,5-diene-1-carboxylate + NAD+ <=> 4-Methylcatechol + CO2 + this compound + H+ (R05292, EC 1.3.1.67)
  Toluene-4-sulfonate + Oxygen + this compound + H+ <=> 4-Methylcatechol + Sulfite + NAD+ (R05294, EC 1.14.12.14, 1.14.12.-)
  3-Hydroxypimeloyl-CoA + NAD+ <=> 3-Oxopimeloyl-CoA + this compound + H+ (R05305, EC 1.1.1.259, 1.1.1.35)
  Formaldehyde + Mycothiol + NAD+ <=> S-Formylmycothiol + this compound + H+ (R05307, EC 1.2.1.-)
  1,6-Dihydroxy-5-methylcyclohexa-2,4-dienecarboxylate + NAD+ <=> 2,3-Dihydroxytoluene + CO2 + this compound + H+ (R05309, EC 1.3.1.-)
  cis-1,2-Dihydroxy-1,2-dihydrodibenzothiophene + NAD+ <=> 1,2-Dihydroxydibenzothiophene + this compound + H+ (R05310, EC 1.3.1.60)
  Pimeloyl-CoA + NAD+ <=> 6-Carboxyhex-2-enoyl-CoA + this compound + H+ (R05311, EC 1.3.1.62)
  5,6-Dihydroxy-3-methyl-2-oxo-1,2,5,6-tetrahydroquinoline + NAD+ <=> 5,6-Dihydroxy-3-methyl-2-oxo-1,2-dihydroquinoline + this compound + H+ (R05312, EC 1.3.1.65)
  cis-1,2-Dihydro-3-ethylcatechol + NAD+ <=> 3-Ethylcatechol + this compound + H+ (R05313, EC 1.3.1.66)
  1,2-Dihydroxy-6-methylcyclohexa-3,5-dienecarboxylate + NAD+ <=> 2,3-Dihydroxytoluene + this compound + CO2 + H+ (R05314, EC 1.3.1.68)
  (1S,3R,4S)-3,4-Dihydroxycyclohexane-1-carboxylate + NAD+ <=> (1S,4S)-4-Hydroxy-3-oxocyclohexane-1-carboxylate + this compound + H+ (R05315, EC 1.1.1.166)
  Tetradecanoyl-CoA + this compound + Oxygen + H+ <=> (E)-11-Tetradecenoyl-CoA + NAD+ + 2 H2O (R05321)
  Tetradecanoyl-CoA + this compound + Oxygen + H+ <=> (Z)-11-Tetradecenoyl-CoA + NAD+ + 2 H2O (R05322)
  3-Methylbenzyl alcohol + NAD+ <=> 3-Methylbenzaldehyde + this compound + H+ (R05347, EC 1.1.1.90)
  2-Methylbenzyl alcohol + NAD+ <=> 2-Methylbenzaldehyde + this compound + H+ (R05348, EC 1.1.1.90)
  Fluoren-9-ol + NAD+ <=> Fluoren-9-one + this compound + H+ (R05349, EC 1.1.1.256)
  Ethylene oxide + CoA + NAD+ <=> Acetyl-CoA + this compound + H+ (R05351, EC 1.1.1.-)
  (S)-1-Phenylethanol + NAD+ <=> Acetophenone + this compound + H+ (R05352, EC 1.1.1.311)
  2-Hydroxy-5-methyl-cis,cis-muconic semialdehyde + NAD+ + H2O <=> 2-Hydroxy-5-methyl-cis,cis-muconate + this compound + H+ (R05353, EC 1.2.1.85)
  Styrene-cis-2,3-dihydrodiol + NAD+ <=> 3-Vinylcatechol + this compound + H+ (R05354, EC 1.3.1.19)
  2-Chloromaleylacetate + this compound <=> 2-Maleylacetate + NAD+ + Cl- (R05355, EC 1.3.1.32)
  cis-2,3-Dihydrodiol 1,1,1-trichloro-2,2-bis(4'-chlorophenyl)ethane + NAD+ <=> 2,3-Dihydroxy-1,1,1-trichloro-2,2-bis(4'-chlorophenyl)ethane + this compound + H+ (R05395, EC 1.3.1.-)
  3,6-Dichloro-cis-1,2-dihydroxycyclohexa-3,5-diene + NAD+ <=> 3,6-Dichlorocatechol + this compound + H+ (R05397, EC 1.3.1.119)
  2-Hydroxy-1,4-benzoquinone + this compound + H+ <=> Benzene-1,2,4-triol + NAD+ (R05399, EC 1.6.5.7)
  Carbazole + Oxygen + this compound + H+ <=> 2'-Aminobiphenyl-2,3-diol + NAD+ (R05414, EC 1.14.12.22)
  Styrene + Oxygen + this compound + H+ <=> Styrene-cis-2,3-dihydrodiol + NAD+ (R05417, EC 1.14.12.-)
  2,4,5-Trichlorophenoxyacetic acid + Oxygen + this compound + H+ <=> 2,4,5-Trichlorophenol + Glyoxylate + NAD+ + H2O (R05418, EC 1.14.13.-)
  Fluorene + Oxygen + this compound + H+ <=> Fluoren-9-ol + NAD+ + H2O (R05422, EC 1.14.12.12, 1.14.12.-)
  Fluorene + Oxygen + this compound + H+ <=> (+)-(3S,4R)-cis-3,4-Dihydroxy-3,4-dihydrofluorene + NAD+ (R05423, EC 1.14.12.12)
  Ethylbenzene + Oxygen + this compound + H+ <=> (S)-1-Phenylethanol + NAD+ + H2O (R05425, EC 1.14.12.12)
  (S)-1-Phenylethanol + Oxygen + this compound + H+ <=> Acetophenone + NAD+ + 2 H2O (R05426, EC 1.14.12.12)
  o-Toluate + Oxygen + this compound + H+ <=> 1,2-Dihydroxy-6-methylcyclohexa-3,5-dienecarboxylate + NAD+ (R05428, EC 1.14.12.-)
  1,4-Dichlorobenzene + Oxygen + this compound + H+ <=> 3,6-Dichloro-cis-1,2-dihydroxycyclohexa-3,5-diene + NAD+ (R05429, EC 1.14.12.26)
  2 Indanone + Oxygen + 2 this compound + 2 H+ <=> 2 Dihydrocoumarin + 2 NAD+ (R05430, EC 1.14.12.-)
  2 Indanone + Oxygen + 2 this compound + 2 H+ <=> 2 3-Hydroxy-1-indanone + 2 NAD+ (R05431, EC 1.14.12.-)
  Dibenzofuran + Oxygen + this compound + H+ <=> 2,2',3-Trihydroxybiphenyl + NAD+ (R05434, EC 1.14.12.-)
  Fluoren-9-one + Oxygen + 2 this compound <=> 3,4-Dihydroxy-3,4-dihydro-9-fluorenone + 2 NAD+ (R05435, EC 1.14.12.-)
  2 2-Indanone + Oxygen + 2 this compound + 2 H+ <=> 2 3-Isochromanone + 2 NAD+ (R05437, EC 1.14.12.-)
  Dibenzo-p-dioxin + Oxygen + this compound + H+ <=> 2,2',3-Trihydroxydiphenylether + NAD+ (R05439, EC 1.14.12.-)
  Ethylbenzene + Oxygen + this compound + H+ <=> cis-1,2-Dihydro-3-ethylcatechol + NAD+ (R05440, EC 1.14.12.-)
  Ethylene + Oxygen + this compound + H+ <=> Ethylene oxide + NAD+ + H2O (R05444, EC 1.14.13.69)
  2,6-Dichlorophenol + Oxygen + this compound + H+ <=> 2,6-Dichlorohydroquinone + NAD+ + H2O (R05448, EC 1.14.13.-)
  2-Hydroxyphenylacetate + Oxygen + this compound + H+ <=> Homogentisate + NAD+ + H2O (R05450, EC 1.14.13.-)
  1,1-Dichloro-2,2-bis(4-chlorophenyl)ethylene + this compound + H+ + Oxygen <=> cis-3-[2,2-Dichloro-1-(4-chlorophenyl)vinyl]-6-chlorocyclohexa-3,5-diene-1,2-diol + NAD+ (R05475, EC 1.14.12.-)
  Streptomycin 6-phosphate + this compound + H+ <=> Dihydrostreptomycin 6-phosphate + NAD+ (R05515)
  3-(2-Hydroxyphenyl)propanoate + ATP + CoA + FAD + NAD+ <=> Salicylate + AMP + Diphosphate + FADH2 + Acetyl-CoA + this compound + H+ (R05537)
  Galactitol 1-phosphate + NAD+ <=> D-Tagatose 6-phosphate + this compound + H+ (R05571, EC 1.1.1.251)
  (2S)-[(R)-Hydroxy(phenyl)methyl]succinyl-CoA + NAD+ <=> (S)-2-Benzoylsuccinyl-CoA + this compound + H+ (R05575, EC 1.1.1.429)
  6-Hydroxycyclohex-1-ene-1-carbonyl-CoA + NAD+ <=> 6-Oxocyclohex-1-ene-1-carbonyl-CoA + this compound + H+ (R05581, EC 1.1.1.368)
  2-Hydroxycyclohexane-1-carbonyl-CoA + NAD+ <=> 2-Oxocyclohexane-1-carbonyl-CoA + this compound + H+ (R05582, EC 1.1.1.-)
  D-Arabitol + NAD+ <=> D-Xylulose + this compound + H+ (R05604, EC 1.1.1.11)
  Sorbitol 6-phosphate + NAD+ <=> beta-D-Fructose 6-phosphate + this compound + H+ (R05607, EC 1.1.1.140)
  Benzoate + this compound + H+ + Oxygen <=> (1R,6S)-1,6-Dihydroxycyclohexa-2,4-diene-1-carboxylate + NAD+ (R05621, EC 1.14.12.10)
  1-Hydroxy-2-naphthoate + this compound + H+ + Oxygen <=> Naphthalene-1,2-diol + CO2 + NAD+ + H2O (R05632, EC 1.14.13.1, 1.14.13.135)
  2-Carboxybenzaldehyde + NAD+ + H2O <=> Phthalate + this compound + H+ (R05643, EC 1.2.1.78)
  1-Hydroxy-2-naphthaldehyde + NAD+ + H2O <=> 1-Hydroxy-2-naphthoate + this compound + H+ (R05649, EC 1.2.1.-)
  Phenanthrene + Oxygen + this compound + H+ <=> Phenanthrene-9,10-oxide + H2O + NAD+ (R05653, EC 1.14.13.-)
  Phenanthrene + Oxygen + this compound + H+ <=> Phenanthrene-1,2-oxide + H2O + NAD+ (R05654, EC 1.14.13.-)
  Phenanthrene + Oxygen + this compound + H+ <=> 1-Phenanthrol + H2O + NAD+ (R05655, EC 1.14.13.-)
  m-Methylbenzoate + this compound + Oxygen + H+ <=> 1,6-Dihydroxy-5-methylcyclohexa-2,4-dienecarboxylate + NAD+ (R05665, EC 1.14.12.-)
  Toluene + this compound + H+ + Oxygen <=> 4-Cresol + NAD+ + H2O (R05666, EC 1.14.13.236)
  ATP + NAD+ <=> 3'-Keto-3'-deoxy-ATP + this compound + H+ (R05668, EC 1.-.-.-)
  Sulcatol + NAD+ <=> Sulcatone + this compound + H+ (R05678, EC 1.1.1.260)
  sn-Glycerol 1-phosphate + NAD+ <=> Glycerone phosphate + this compound + H+ (R05679, EC 1.1.1.261)
  O-Phospho-4-hydroxy-L-threonine + NAD+ <=> 2-Amino-3-oxo-4-phosphonooxybutyrate + this compound + H+ (R05681, EC 1.1.1.262)
  L-Idonate + NAD+ <=> 5-Dehydro-D-gluconate + this compound + H+ (R05683, EC 1.1.1.264, 1.1.1.366)
  3-Methylbutanol + NAD+ <=> 3-Methylbutanal + this compound + H+ (R05685, EC 1.1.1.265)
  (R)-2-Hydroxypropyl-CoM + NAD+ <=> 2-Oxopropyl-CoM + this compound + H+ (R05689, EC 1.1.1.268)
  (S)-2-Hydroxypropyl-CoM + NAD+ <=> 2-Oxopropyl-CoM + this compound + H+ (R05690, EC 1.1.1.269)
  (S)-3-Sulfolactate + NAD+ <=> 3-Sulfopyruvate + this compound + H+ (R05693, EC 1.1.1.310)
  4-Hydroxy-3-methoxy-benzaldehyde + NAD+ + H2O <=> Vanillate + this compound + H+ (R05699, EC 1.2.1.67)
  Coniferyl aldehyde + H2O + NAD+ <=> Ferulate + this compound + H+ (R05700, EC 1.2.1.68)
  Reduced FMN + NAD+ <=> FMN + this compound + H+ (R05705, EC 1.5.1.36, 1.5.1.39)
  2 Mycothiol + NAD+ <=> Mycothione + this compound + H+ (R05715, EC 1.8.1.15)
  2 Nitric oxide + 2 Oxygen + this compound + H+ <=> 2 Nitrate + NAD+ (R05724, EC 1.14.12.17)
  Propylene + this compound + H+ + Oxygen <=> (2R)-1,2-Epoxypropane + NAD+ + H2O (R05729, EC 1.14.13.69)
  Propylene + this compound + H+ + Oxygen <=> (S)-1,2-Epoxypropane + NAD+ + H2O (R05730, EC 1.14.13.69)
  Phosphonic acid + NAD+ + H2O <=> Orthophosphate + this compound + H+ (R05746, EC 1.20.1.1)
  Cobalt-precorrin 6 + this compound + H+ <=> Cobalt-dihydro-precorrin 6 + NAD+ (R05812, EC 1.3.1.106)
  Xylitol + NAD+ <=> L-Xylulose + this compound + H+ (R05831, EC 1.1.1.15)
  O-Phospho-4-hydroxy-L-threonine + NAD+ <=> 3-Amino-2-oxopropyl phosphate + this compound + H+ + CO2 (R05837, EC 1.1.1.262)
  Phenanthrene + this compound + H+ + Oxygen <=> (+)-cis-3,4-Dihydrophenanthrene-3,4-diol + NAD+ (R05843, EC 1.13.11.-)
  2 Reduced [2Fe-2S] ferredoxin + NAD+ + H+ <=> 2 Oxidized [2Fe-2S] ferredoxin + this compound (R05875, EC 1.18.1.3, 1.18.1.7)
  (+)-trans-Carveol + NAD+ <=> (+)-(S)-Carvone + this compound + H+ (R06117, EC 1.1.1.275)
  (R,R)-Tartaric acid + NAD+ <=> 2-Hydroxy-3-oxosuccinate + this compound + H+ (R06180, EC 1.1.1.93)
  2 Mycothiol + NAD+ <=> Mycothione + this compound + H+ (R06289, EC 1.8.1.15)
  Abietal + H2O + NAD+ <=> Abietate + this compound + 2 H+ (R06357, EC 1.2.1.74)
  Perillyl aldehyde + H2O + NAD+ <=> Perillic acid + this compound + H+ (R06366, EC 1.2.1.3)
  (1R,2R,4R)-Dihydrocarveol + NAD+ <=> (1R,4R)-Dihydrocarvone + this compound + H+ (R06376, EC 1.1.1.296)
  (1R,2R,4S)-Iso-dihydrocarveol + NAD+ <=> (1R,4S)-Iso-dihydrocarvone + this compound + H+ (R06377, EC 1.1.1.296)
  (1R,2S,4R)-Neo-dihydrocarveol + NAD+ <=> (1R,4R)-Dihydrocarvone + this compound + H+ (R06378, EC 1.1.1.296)
  (1R,2S,4S)-Neoiso-dihydrocarveol + NAD+ <=> (1R,4S)-Iso-dihydrocarvone + this compound + H+ (R06379, EC 1.1.1.296)
  (1S,2S,4R)-Iso-dihydrocarveol + NAD+ <=> (1S,4R)-Iso-dihydrocarvone + this compound + H+ (R06382, EC 1.1.1.296)

Name of this compound: NADH
KEGG compound C00004
